Relations of Homo sapiens UMODL1 in Comparative Toxicogenomics Database, through Pathway Commons
Pathway Commons computed the links between genes from records about chemicals. Many just mean that two genes share a chemical or a treatment in the cited papers.

UMODL1 is affected by (+)-catechin [PMID 24763279]; 17beta-estradiol [PMID 31614463]; 2,2',4,4'-Tetrabromodiphenyl ether [PMID 23146750]; 3-methylcholanthrene [PMID 20348232]; Aflatoxin B2 alpha [PMID 30157460]; N(alpha)-methyl-L-tryptophan [PMID 31054353]; S-(1,2-dichlorovinyl)-L-cysteine [PMID 35811015]; aflatoxin B1 [PMID 30157460]; benzo[a]pyrene [PMID 27901495, 30157460]; benzo[e]pyrene [PMID 30157460]; lipopolysaccharide [PMID 35811015]; malathion [PMID 37047231]; methapyrilene [PMID 30157460]; ozone [PMID 35430440]; propanal [PMID 26079696]; valproic acid [PMID 29154799].
UMODL1 is in a complex with AHR.